DTTP biosynthesis in Haemophilus influenzae (strain 86-028NP)

Class: Pyrimidine metabolism

Member: Thymidylate synthase, gene thyA (NTHI1072), UniProt Q4QM04, EC 2.1.1.45
  dUMP + (6R)-5,10-methylene-5,6,7,8-tetrahydrofolate = 7,8-dihydrofolate + dTMP [RHEA:12104]
  Location: Cytoplasm
  Function: Catalyzes the reductive methylation of 2'-deoxyuridine-5'-monophosphate (dUMP) to 2'-deoxythymidine-5'-monophosphate (dTMP) while utilizing 5,10-methylenetetrahydrofolate (mTHF) as the methyl donor and reductant in the reaction, yielding dihydrofolate (DHF) as a by-product. This enzymatic reaction provides an intracellular de novo source of dTMP, an essential precursor for DNA biosynthesis.
  Evidence for the pathway: by sequence model
